Kifc1 (MGI:MGI:109596)
GO-CAM causal activity model. Organism: Mus musculus.

Annotated activities:
- Kifc1 has microtubule motor activity [PMID 10775188]
- Kifc1 has minus-end-directed microtubule motor activity [PMID 16638812]
- Kifc1 acts causally upstream of or within vesicle transport along microtubule (occurs in liver) [PMID 17360972]
- Kifc1 acts causally upstream of or within negative regulation of centrosome duplication [PMID 16638812]
- Kifc1 acts causally upstream of or within minus-end-directed vesicle transport along microtubule (occurs in liver) [PMID 17360972]
- Kifc1 has protein binding; input Nubp2 [PMID 16638812]
- Kifc1 has protein binding; input Nubp1 [PMID 16638812]
- Kifc1 has protein binding; input Kif5b [PMID 17360972]
Other statements:
- Kifc1 (located in endocytic vesicle (part of liver)) [PMID 17360972]
- Kifc1 (located in mitotic spindle) [PMID 16638812]
- Kifc1 (located in nucleus) [PMID 16638812]
- Kifc1 (located in spindle pole centrosome) [PMID 16638812]
- Kifc1 (part of kinesin complex) [PMID 10775188]